Equation: 2'''-acetyl-6'''-hydroxyneomycin C + H2O = 6'''-deamino-6'''-hydroxyneomycin C + acetate
Left side:
- 2'''-acetyl-6'''-hydroxyneomycin C [2'''-acetyl-6'''-hydroxyneomycin C(4+)]: CHEBI:65030; formula C25H51N5O15, charge 4; SMILES CC(=O)N[C@H]1[C@@H](O[C@H]2[C@@H](O)[C@H](O[C@@H]3[C@@H](O)[C@H]([NH3+])C[C@H]([NH3+])[C@H]3O[C@H]3O[C@H](C[NH3+])[C@@H](O)[C@H](O)[C@H]3[NH3+])O[C@@H]2CO)O[C@H](CO)[C@@H](O)[C@@H]1O
- H2O [water]: CHEBI:15377; formula H2O, charge 0; SMILES O
Right side:
- 6'''-deamino-6'''-hydroxyneomycin C [6'''-hydroxyneomycin C(5+)]: CHEBI:65031; formula C23H50N5O14, charge 5; SMILES [NH3+]C[C@H]1O[C@H](O[C@H]2[C@H](O[C@@H]3O[C@H](CO)[C@@H](O[C@H]4O[C@H](CO)[C@@H](O)[C@H](O)[C@H]4[NH3+])[C@H]3O)[C@@H](O)[C@H]([NH3+])C[C@@H]2[NH3+])[C@H]([NH3+])[C@@H](O)[C@@H]1O
- acetate: CHEBI:30089; formula C2H3O2, charge -1; SMILES CC(=O)[O-]
Reaction SMILES (left to right): CC(=O)N[C@H]1[C@@H](O[C@H]2[C@@H](O)[C@H](O[C@@H]3[C@@H](O)[C@H]([NH3+])C[C@H]([NH3+])[C@H]3O[C@H]3O[C@H](C[NH3+])[C@@H](O)[C@H](O)[C@H]3[NH3+])O[C@@H]2CO)O[C@H](CO)[C@@H](O)[C@@H]1O.[H]O[H]>>[NH3+]C[C@H]1O[C@H](O[C@H]2[C@H](O[C@@H]3O[C@H](CO)[C@@H](O[C@H]4O[C@H](CO)[C@@H](O)[C@H](O)[C@H]4[NH3+])[C@H]3O)[C@@H](O)[C@H]([NH3+])C[C@@H]2[NH3+])[C@H]([NH3+])[C@@H](O)[C@@H]1O.CC(=O)[O-]
Status: approved, chemically balanced.

Enzymes curated in Swiss-Prot (1 proteins, 1 organisms):
- Streptomyces fradiae (Streptomyces roseoflavus): neoL (Q53U10; experimental; PMID:18311744)

Literature: PMID:18311744

Enzyme classification: EC 3.5.1.113, 2'''-acetyl-6'''-hydroxyneomycin C deacetylase
Cross-references: MetaCyc RXN-13177; KEGG R08901
Rhea entry RHEA:34051.
